L-lysine biosynthesis via DAP pathway in Bacillus cereus (strain ATCC 14579 / DSM 31 / CCUG 7414 / JCM 2152 / NBRC 15305 / NCIMB 9373 / NCTC 2599 / NRRL B-3711)

Class: Amino-acid biosynthesis

Sub-pathway: (S)-tetrahydrodipicolinate from L-aspartate
Step 4 of 4: 4-hydroxy-tetrahydrodipicolinate reductase, gene dapB (BC_1532), UniProt Q81FP4, EC 1.17.1.8
  (S)-2,3,4,5-tetrahydrodipicolinate + NAD(+) + H2O = (2S,4S)-4-hydroxy-2,3,4,5-tetrahydrodipicolinate + NADH + H(+) [RHEA:35323]
  (S)-2,3,4,5-tetrahydrodipicolinate + NADP(+) + H2O = (2S,4S)-4-hydroxy-2,3,4,5-tetrahydrodipicolinate + NADPH + H(+) [RHEA:35331]
  Location: Cytoplasm
  Evidence for the pathway: by sequence model

Sub-pathway: LL-2,6-diaminopimelate from (S)-tetrahydrodipicolinate (acetylase route)
Step 1 of 3: 2,3,4,5-tetrahydropyridine-2,6-dicarboxylate N-acetyltransferase, gene dapH (BC_3981), UniProt Q819J5, EC 2.3.1.89
  (S)-2,3,4,5-tetrahydrodipicolinate + acetyl-CoA + H2O = L-2-acetamido-6-oxoheptanedioate + CoA [RHEA:13085]
  Evidence for the pathway: by sequence model
Step 3 of 3: N-acetyldiaminopimelate deacetylase, gene BC_3980, UniProt Q819J6, EC 3.5.1.47
  N-acetyl-(2S,6S)-2,6-diaminopimelate + H2O = (2S,6S)-2,6-diaminopimelate + acetate [RHEA:20405]
  Function: Catalyzes the conversion of N-acetyl-diaminopimelate to diaminopimelate and acetate.
  Evidence for the pathway: by sequence model

Sub-pathway: DL-2,6-diaminopimelate from LL-2,6-diaminopimelate
Step 1 of 1: Diaminopimelate epimerase, gene dapF (BC_4936), UniProt Q816D1, EC 5.1.1.7
  (2S,6S)-2,6-diaminopimelate = meso-2,6-diaminopimelate [RHEA:15393]
  Location: Cytoplasm
  Evidence for the pathway: by sequence model
